Curated chemical-gene interactions, Comparative Toxicogenomics Database
Organism: Homo sapiens

The compound results in decreased activity of protein:
- CYP3A4 (PMID 11409940)
- CYP3A5 (PMID 15557344)

The compound results in increased activity of protein:
- CYP3A4 (PMID 9512926)

The compound results in increased expression of mRNA:
- CYP3A4 (PMID 18505790)

Interactions in context:
- the compound inhibits the reaction [ABCB1 protein results in increased secretion of fluorexon] (PMID 12235267)
- the compound inhibits the reaction [ABCB1 protein results in increased secretion of Vinblastine] (PMID 12235267)
- the compound inhibits the reaction [CYP3A4 protein results in decreased methylation of adinazolam] (PMID 9600717)
- the compound inhibits the reaction [CYP3A4 protein results in increased chemical synthesis of 1-hydroxymethylmidazolam] (PMID 12695342)
- the compound inhibits the reaction [CYP3A4 protein results in increased chemical synthesis of 4-hydroxymidazolam] (PMID 12695342)
- the compound inhibits the reaction [CYP3A4 protein results in increased chemical synthesis of 6 beta-hydroxytestosterone] (PMID 20863320)
- the compound inhibits the reaction [CYP3A4 protein results in increased hydroxylation of Cholecalciferol] (PMID 16207822)
- the compound inhibits the reaction [CYP3A4 protein results in increased hydroxylation of Midazolam] (PMID 12695342)
- the compound inhibits the reaction [CYP3A4 protein results in increased hydroxylation of Testosterone] (PMID 16416302, 20863320)
- the compound inhibits the reaction [CYP3A4 protein results in increased metabolism of 4,5-dihydropyrazole-1,5-dicarboxylic acid 1-((4-chlorophenyl)-amide) 5-(2-oxo-2H-(1,3')bipyridinyl-6'-yl)-amide] (PMID 19697924)
- the compound inhibits the reaction [CYP3A4 protein results in increased metabolism of Fluoxetine] (PMID 11752104)
- the compound inhibits the reaction [CYP3A4 protein results in increased metabolism of laquinimod] (PMID 15764719)
- the compound inhibits the reaction [CYP3A4 protein results in increased metabolism of Midazolam] (PMID 16049126)
- the compound inhibits the reaction [CYP3A4 protein results in increased metabolism of triflumuron] (PMID 31082524)
- the compound inhibits the reaction [CYP3A4 protein results in increased oxidation of Methylenebis(chloroaniline)] (PMID 1740010)
- the compound inhibits the reaction [CYP3A4 protein results in increased oxidation of Nifedipine] (PMID 20863320)
- the compound promotes the reaction [CYP3A4 protein results in increased oxidation of 7-benzyloxy-4-trifluoromethylcoumarin] (PMID 19299527)
- [the compound results in decreased activity of CYP3A4 protein] which results in decreased chemical synthesis of N-desmethyltamoxifen (PMID 14652237)
- [the compound results in decreased activity of CYP3A4 protein] which results in decreased metabolism of Tamoxifen (PMID 14652237)
- the compound results in increased expression of and results in increased activity of CYP3A4 protein (PMID 18505790)
- the compound inhibits the reaction [CYP3A5 protein affects the metabolism of Alfentanil] (PMID 15731592)
- the compound inhibits the reaction [Primaquine results in increased expression of HBG2 protein] (PMID 19616568)
- the compound binds to and results in increased activity of NR1I2 protein (PMID 15039302)

Effects on cell and tissue processes:
- the compound results in decreased oxidative demethylation, in Microsomes, Liver (PMID 11055268)
- [the compound results in decreased oxidative demethylation] which results in decreased metabolism of roquinimex, in Microsomes, Liver (PMID 11055268)
- the compound inhibits the reaction [Flutamide results in increased protein modification process], in Liver, Microsomes (PMID 8386241)
- the compound inhibits the reaction [tianeptine results in increased protein modification process], in Liver, Microsomes (PMID 2383287)
- the compound results in decreased xenobiotic metabolic process, in Intestines, Microsomes (PMID 12695342)
- the compound results in decreased xenobiotic metabolic process, in Microsomes, Liver (PMID 10874126, 11055268)
- [the compound results in decreased xenobiotic metabolic process] which results in decreased chemical synthesis of 1-hydroxymethylmidazolam, in Intestines, Microsomes (PMID 12695342)
- [the compound results in decreased xenobiotic metabolic process] which results in decreased chemical synthesis of 4-hydroxymidazolam, in Intestines, Microsomes (PMID 12695342)
- [the compound results in decreased xenobiotic metabolic process] which results in decreased chemical synthesis of 4-hydroxyretinoic acid, in Microsomes, Liver (PMID 10874126)
- [the compound results in decreased xenobiotic metabolic process] which results in decreased chemical synthesis of 4-oxoretinoic acid, in Microsomes, Liver (PMID 10874126)
- [the compound results in decreased xenobiotic metabolic process] which results in decreased hydroxylation of Midazolam, in Intestines, Microsomes (PMID 12695342)
- [the compound results in decreased xenobiotic metabolic process] which results in decreased hydroxylation of roquinimex, in Microsomes, Liver (PMID 11055268)
- [the compound results in decreased xenobiotic metabolic process] which results in decreased hydroxylation of Tretinoin, in Microsomes, Liver (PMID 10874126)

Compound: Troleandomycin (MeSH D014217)
